Phospholipid metabolism in Francisella tularensis subsp. holarctica (strain FTNF002-00 / FTA)

Class: Lipid metabolism

Member: Phosphate acyltransferase, gene plsX (FTA_1205), UniProt A7NCH8, EC 2.3.1.274
  a fatty acyl-[ACP] + phosphate = an acyl phosphate + holo-[ACP] [RHEA:42292]
  Location: Cytoplasm
  Evidence for the pathway: by sequence model
Member: Glycerol-3-phosphate acyltransferase, gene plsY (FTA_0889), UniProt A7NBL2, EC 2.3.1.275
  an acyl phosphate + sn-glycerol 3-phosphate = a 1-acyl-sn-glycero-3-phosphate + phosphate [RHEA:34075]
  Location: Cell inner membrane; Multi-pass membrane protein
  Function: Catalyzes the transfer of an acyl group from acyl-phosphate (acyl-PO(4)) to glycerol-3-phosphate (G3P) to form lysophosphatidic acid (LPA). This enzyme utilizes acyl-phosphate as fatty acyl donor, but not acyl-CoA or acyl-ACP.
  Evidence for the pathway: by sequence model
